MNXR171578: reaction in the MetaNetX namespace

Reaction: a 5'-end phospho-ribonucleoside in mRNA (MNXM1091138) + (N(7)-methyl 5'-triphospho-guanosine)-guanosine (MNXM1135228) = a 5'-end (N(7)-methyl 5'-triphosphoguanosine)-guanosine-phospho-ribonucleoside in mRNA (MNXM1091140) + H2O (WATER)
Not balanced or not checked.
Compounds:
- a 5'-end phospho-ribonucleoside in mRNA (MNXM1091138; rheaG:15692)
- (N(7)-methyl 5'-triphospho-guanosine)-guanosine (MNXM1135228; chebi:144024), C21H27N10O18P3, charge -2, SMILES C[N+]1=CN([C@@H]2O[C@H](COP(=O)([O-])OP(=O)([O-])OP(=O)([O-])OC[C@H]3O[C@@H](N4C=NC5=C4N=C(N)NC5=O)[C@H](O)[C@@H]3O)[C@@H](O)[C@H]2O)C2=C1C(=O)NC(N)=N2
- a 5'-end (N(7)-methyl 5'-triphosphoguanosine)-guanosine-phospho-ribonucleoside in mRNA (MNXM1091140; rheaG:15694)
- H2O (WATER; mnx:WATER), H2O, charge 0, SMILES [H]O[H]

The same reaction in each source database:
- Rhea 60888: a 5'-end (N(7)-methyl 5'-triphosphoguanosine)-guanosine-phospho-ribonucleoside in mRNA + H2O = (N(7)-methyl 5'-triphospho-guanosine)-guanosine + a 5'-end phospho-ribonucleoside in mRNA + H(+)
